microRNA: hsa-miR-186-5p
Species: Mus musculus
Database: miRTarBase
Content: experimentally tested microRNA to target interactions; genes are those of the organism named

Weak evidence from HITS-CLIP聽, PMID 24038734 (1):
- Tgfbr3 (transforming growth factor, beta receptor III)
